A compound

Properties
* Formula: C25H28O6
* Exact mass: 424.1886
* Mol weight: 424.4862

Reactions
* Dimethylallyl diphosphate + Leachianone G <=> Diphosphate + this compound (R08952, EC 2.5.1.71)

Classification
* Lipids > PK  Polyketides > PK12 Flavonoids > PK1214 Flavanones

Name of this compound: Sophoraflavanone G
KEGG compound C18053

Cross-references
* PubChem: 96024273
* ChEBI: 50209
* LIPIDMAPS: LMPK12140467
* NIKKAJI: J343.459A
